Immunosuppressants in cancer prevention and therapy
Immunosuppressants in cancer prevention and therapy. Mikhail V Blagosklonny. Oncoimmunology. 2013 Dec 1;2(12):e26961. PMC3926869

Figure 1. The mTOR pathway is involved in both cancer and senescence. Growth factors, cytokines, insulin, nutrients, and oncoproteins activate the phosphoinositide-3-kinase/mammalian target of rapamycin (PI3K/mTOR) signaling pathway, which promotes cellular growth and cell cycle progression. Mutations that results in constitutive activation of the mTOR pathway are involved in oncogenic transformation when intrinsic controls on cell cycle progression are disabled. Conversely, when mTOR is activated and the cell cycle is arrested, cells enter a senescent state. Rapamycin and other rapalogs (e.g., everolimus) inhibit the mTOR complex 1 (mTORC1) and suppress such a geroconversion.

Candidate Homo sapiens genes, from OCR of the figure and alias matching: PIK3CA, PIK3R5, PIK3CD, PIK3R3, PIK3R4, PIK3CB, FBN1, PIK3CG, PIK3R6, RPTOR, MTOR
